Pathway: lipoprotein biosynthesis (diacylglyceryl transfer)
Organism: Haemophilus influenzae (strain PittEE)

Class: Protein modification

Member: Phosphatidylglycerol--prolipoprotein diacylglyceryl transferase, gene lgt (CGSHiEE_07495), UniProt A5UDH1, EC 2.5.1.145
  L-cysteinyl-[prolipoprotein] + a 1,2-diacyl-sn-glycero-3-phospho-(1'-sn-glycerol) = an S-1,2-diacyl-sn-glyceryl-L-cysteinyl-[prolipoprotein] + sn-glycerol 1-phosphate + H(+) [RHEA:56712]
  Location: Cell inner membrane; Multi-pass membrane protein
  Evidence for the pathway: by sequence model
